formate dehydrogenase (coenzyme F420)
EC 1.17.98.3
Class: Oxidoreductases > Acting on CH or CH2 groups > With other, known, physiological acceptors
Systematic name: formate:coenzyme-F420 oxidoreductase
Also called: coenzyme F420 reducing formate dehydrogenase; coenzyme F420-dependent formate dehydrogenase

Reaction
- formate + oxidized coenzyme F420 = CO2 + reduced coenzyme F420

Reactions in KEGG
- Formate + Coenzyme F420 <=> CO2 + Reduced coenzyme F420 (R10797)

Substrates
- formate; oxidized coenzyme F420

Products
- CO2; reduced coenzyme F420

Pathways
- Methane metabolism (map00680)
- Metabolic pathways (map01100)
- Microbial metabolism in diverse environments (map01120)

Comment
- The enzyme, characterized from methanogenic archaea, is involved in formate-dependent H2 production. It contains noncovalently bound FAD [1].

Orthologs
- formate dehydrogenase (coenzyme F420) alpha subunit (fdhA, K22516)
- formate dehydrogenase (coenzyme F420) beta subunit (fdhB, K00125)

History
- EC 1.17.98.3 created 2014 as EC 1.2.99.9, transferred 2017 to EC 1.17.98.3

References
- Schauer NL and Ferry JG. FAD requirement for the reduction of coenzyme F420 by formate dehydrogenase from  Methanobacterium formicicum. J Bacteriol 155:467-72 (1983) PMID:6874636
- Schauer NL and Ferry JG. Composition of the coenzyme F420-dependent formate dehydrogenase from Methanobacterium formicicum. J Bacteriol 165:405-11 (1986) PMID:3944055
- Lupa B et al. Formate-dependent H2 production by the mesophilic methanogen Methanococcus maripaludis. Appl Environ Microbiol 74:6584-90 (2008) PMID:18791018
